Curated chemical-gene interactions, Comparative Toxicogenomics Database
Organism: Homo sapiens

The compound results in decreased activity of protein:
- BCHE (PMID 16036213)
- NR3C1 (PMID 19255438)

The compound results in decreased expression of protein:
- NR3C1 (PMID 19255438)

Interactions in context:
- the compound inhibits the reaction [GSTP1 protein results in increased metabolism of 1-chloro-2,4-dinitrobenzene-glutathione conjugate] (PMID 23769903)

Compound: pararosaniline (MeSH C005409)
